A glycan

Properties:
  Composition: (Araf)17 (Man)7 (acyl)2 (Ino-P)1

Pathways:
  Lipoarabinomannan (this glycan) biosynthesis (map00571)
  Metabolic pathways (map01100)
  Tuberculosis (map05152)

Name of this glycan: Lipoarabinomannan
KEGG glycan G13114
Also called: LAM; (Araf)17 (Man)7 (acyl)2 (Ino-P)1

References:
  Nigou J et al. Lipoarabinomannans: from structure to biosynthesis. Biochimie 85:153-66 (2003) PMID:12765785
